A biosynthetic gene cluster
Organism: Claviceps purpurea 20.1 (NCBI taxon 1111077)
Biosynthetic class: other ('Alkaloid')
Locus: CAGA01000020.1, positions 234064-290014
Annotation: completeness unknown, quality questionable.

Genes, in cluster order
- CPUR_04073 (CCE30225.1): non-ribosomal peptide synthetase. predicted role: biosynthetic; domain order AMP-binding - PCP - Cglyc - AMP-binding - PCP - Condensation_DCL - AMP-binding - PP-binding - Condensation_DCL
- CPUR_04074 (CCE30226.1): non-ribosomal peptide synthetase. predicted role: biosynthetic; domain order AMP-binding - PCP - Condensation_DCL - AMP-binding - PCP - Condensation_DCL - AMP-binding - PP-binding - Condensation_DCL
- CPUR_04075 (CCE30227.1): uncharacterized protein. predicted role: biosynthetic, additional; domains PhyH
- CPUR_04076 (CCE30228.1): uncharacterized protein. predicted role: biosynthetic; domains dmat
- CPUR_04077 (CCE30229.1): uncharacterized protein. predicted role: other
- CPUR_04078 (CCE30230.1): uncharacterized protein
- CPUR_04079 (CCE30231.1): probable isoamyl alcohol oxidase. predicted role: biosynthetic, additional
- CPUR_04080 (CCE30232.1): related to D-arabinitol 2-dehydrogenase. predicted role: biosynthetic, additional; domain order PKS_KR
- CPUR_04081 (CCE30233.1): probable catalase isozyme P
- CPUR_04082 (CCE30234.1): related to trichodiene oxygenase cytochrome P450. predicted role: biosynthetic, additional; domains p450
- CPUR_04083 (CCE30235.1): related to non-ribosomal peptide synthetase. predicted role: biosynthetic; domain order AMP-binding - PCP - Cglyc
- CPUR_04084 (CCE30236.1): probable NADPH2 dehydrogenase chain OYE2. predicted role: biosynthetic, additional
- CPUR_04085 (CCE30237.1): related to AM-toxin synthetase (AMT). predicted role: biosynthetic; domain order AMP-binding - PCP - Condensation_DCL - NAD_binding_4

References: PMID 25164781, doi:10.1039/c4np00062e, doi:10.1021/jm00350a010

This cluster makes ergotamine (MIBiG BGC0002232).

Compounds
- ergotamine: C33H35N5O5, 581.2638 Da; class Tryptophan-derived; SMILES C[C@@]1(C(=O)N2[C@H](C(=O)N3CCC[C@H]3[C@@]2(O1)O)CC4=CC=CC=C4)NC(=O)[C@H]5CN([C@@H]6CC7=CNC8=CC=CC(=C78)C6=C5)C; structure evidence: NMR [doi:10.1039/c4np00062e, doi:10.1021/jm00350a010]; database ids chebi:64318